Biomass and maintenance functions in Escherichia coli W
Subsystem of iECW_1372, a genome-scale metabolic model of Escherichia coli W. It holds 4 reactions and 2 genes.

1. E. coli biomass objective function (iJO1366) - WT - with 53.95 GAM estimate (BIOMASS_Ec_iJO1366_WT_53p95M)
   0.000223 10-Formyltetrahydrofolate [cytosol] + 0.000223 2-Demethylmenaquinol 8 [cytosol] + 2.5e-05 [2Fe-2S] iron-sulfur cluster [cytosol] + 0.000248 [4Fe-4S] iron-sulfur cluster [cytosol] + 0.000223 5-Methyltetrahydrofolate [cytosol] + 0.000279 Acetyl-CoA [cytosol] + 0.000223 Adenosylcobalamin [cytosol] + 0.499149 L-Alanine [cytosol] + 0.000223 S-Adenosyl-L-methionine [cytosol] + 0.28742 L-Arginine [cytosol] + 0.234232 L-Asparagine [cytosol] + 0.234232 L-Aspartate [cytosol] + 54.12 ATP [cytosol] + 0.000116 Bis-molybdopterin guanine dinucleotide [cytosol] + 2e-06 Biotin [cytosol] + 0.004952 Calcium [cytosol] + 0.000223 Chorismate [cytosol] + 0.004952 Chloride [cytosol] + 0.002944 Cardiolipin (tetrahexadecanoyl, n-C16:0) [periplasm] + 0.00229 Cardiolipin (tetrahexadec-9-enoyl, n-C16:1) [periplasm] + 0.00118 Cardiolipin (tetraoctadec-11-enoyl, n-C18:1) [periplasm] + 0.000168 Coenzyme A [cytosol] + 2.4e-05 Co2+ [cytosol] + 0.008151 Core oligosaccharide lipid A [extracellular space] + 0.129799 CTP [cytosol] + 0.000674 Copper [cytosol] + 0.088988 L-Cysteine [cytosol] + 0.024805 DATP [cytosol] + 0.025612 DCTP [cytosol] + 0.025612 DGTP [cytosol] + 0.024805 DTTP [cytosol] + 0.000223 Enterochelin [cytosol] + 0.000223 Flavin adenine dinucleotide oxidized [cytosol] + 0.006388 Fe2+ [cytosol] + 0.007428 Iron (Fe3+) [cytosol] + 0.255712 L-Glutamine [cytosol] + 0.255712 L-Glutamate [cytosol] + 0.595297 Glycine [cytosol] + 0.154187 Glycogen [cytosol] + 0.000223 Reduced glutathione [cytosol] + 0.209121 GTP [cytosol] + 48.7529 H2O [cytosol] + 0.000223 Heme O [cytosol] + 0.092056 L-Histidine [cytosol] + 0.282306 L-Isoleucine [cytosol] + 0.18569 Potassium [cytosol] + 0.437778 L-Leucine [cytosol] + 3e-06 Lipoate (protein bound) [cytosol] + 0.333448 L-Lysine [cytosol] + 3.1e-05 Malonyl CoA [cytosol] + 0.149336 L-Methionine [cytosol] + 0.008253 Magnesium [cytosol] + 0.000223 5,10-Methylenetetrahydrofolate [cytosol] + 0.000658 Manganese [cytosol] + 7e-06 Molybdate [cytosol] + 7e-06 Molybdopterin cytosine dinucleotide [cytosol] + 7e-06 Molybdopterin guanine dinucleotide [cytosol] + 0.000223 Menaquinol 8 [cytosol] + 0.001345 Two linked disacharide tripeptide murein units (uncrosslinked, middle of chain) [periplasm] + 0.000605 Two disacharide linked murein units, tripeptide crosslinked tetrapeptide (A2pm->D-ala) (middle of chain) [periplasm] + 0.005381 Two linked disacharide tetrapeptide murein units (uncrosslinked, middle of chain) [periplasm] + 0.005448 Two disacharide linked murein units, tetrapeptide corsslinked tetrapeptide (A2pm->D-ala) (middle of chain) [periplasm] + 0.000673 Three disacharide linked murein units (tetrapeptide crosslinked tetrapeptide (A2pm->D-ala) & tetrapeptide corsslinked tetrapeptide (A2pm->D-ala)) (middle of chain) [periplasm] + 0.001787 Nicotinamide adenine dinucleotide [cytosol] + 4.5e-05 Nicotinamide adenine dinucleotide - reduced [cytosol] + 0.000112 Nicotinamide adenine dinucleotide phosphate [cytosol] + 0.000335 Nicotinamide adenine dinucleotide phosphate - reduced [cytosol] + 0.012379 Ammonium [cytosol] + 0.000307 Nickel [cytosol] + 0.012366 Phosphatidylethanolamine (dihexadecanoyl, n-C16:0) [cytosol] + 0.031798 Phosphatidylethanolamine (dihexadecanoyl, n-C16:0) [periplasm] + 0.009618 Phosphatidylethanolamine (dihexadec-9enoyl, n-C16:1) [cytosol] + 0.024732 Phosphatidylethanolamine (dihexadec-9enoyl, n-C16:1) [periplasm] + 0.004957 Phosphatidylethanolamine (dioctadec-11-enoyl, n-C18:1) [cytosol] + 0.012747 Phosphatidylethanolamine (dioctadec-11-enoyl, n-C18:1) [periplasm] + 0.005707 Phosphatidylglycerol (dihexadecanoyl, n-C16:0) [cytosol] + 0.004892 Phosphatidylglycerol (dihexadecanoyl, n-C16:0) [periplasm] + 0.004439 Phosphatidylglycerol (dihexadec-9-enoyl, n-C16:1) [cytosol] + 0.003805 Phosphatidylglycerol (dihexadec-9-enoyl, n-C16:1) [periplasm] + 0.002288 Phosphatidylglycerol (dioctadec-11-enoyl, n-C18:1) [cytosol] + 0.001961 Phosphatidylglycerol (dioctadec-11-enoyl, n-C18:1) [periplasm] + 0.180021 L-Phenylalanine [cytosol] + 0.000223 Protoheme [cytosol] + 0.214798 L-Proline [cytosol] + 0.03327 Putrescine [cytosol] + 0.000223 Pyridoxal 5'-phosphate [cytosol] + 0.000223 Ubiquinol-8 [cytosol] + 0.000223 Riboflavin [cytosol] + 0.209684 L-Serine [cytosol] + 0.000223 Siroheme [cytosol] + 0.004126 Sulfate [cytosol] + 0.006744 Spermidine [cytosol] + 9.8e-05 Succinyl-CoA [cytosol] + 0.000223 5,6,7,8-Tetrahydrofolate [cytosol] + 0.000223 Thiamine diphosphate [cytosol] + 0.246506 L-Threonine [cytosol] + 0.055234 L-Tryptophan [cytosol] + 0.133993 L-Tyrosine [cytosol] + 5.5e-05 Undecaprenyl diphosphate [cytosol] + 0.140101 UTP [cytosol] + 0.411184 L-Valine [cytosol] + 0.000324 Zinc [cytosol] -> 53.95 ADP [cytosol] + 53.95 H+ [cytosol] + 53.9459 Phosphate [cytosol] + 0.749831 Diphosphate [cytosol]

2. E. coli biomass objective function (iJO1366) - core - with 53.95 GAM estimate (BIOMASS_Ec_iJO1366_core_53p95M)
   0.000223 10-Formyltetrahydrofolate [cytosol] + 2.6e-05 [2Fe-2S] iron-sulfur cluster [cytosol] + 0.000223 2-Octaprenyl-6-hydroxyphenol [cytosol] + 0.00026 [4Fe-4S] iron-sulfur cluster [cytosol] + 0.513689 L-Alanine [cytosol] + 0.000223 S-Adenosyl-L-methionine [cytosol] + 0.295792 L-Arginine [cytosol] + 0.241055 L-Asparagine [cytosol] + 0.241055 L-Aspartate [cytosol] + 54.1248 ATP [cytosol] + 0.000122 Bis-molybdopterin guanine dinucleotide [cytosol] + 2e-06 Biotin [cytosol] + 0.005205 Calcium [cytosol] + 0.005205 Chloride [cytosol] + 0.000576 Coenzyme A [cytosol] + 2.5e-05 Co2+ [cytosol] + 0.133508 CTP [cytosol] + 0.000709 Copper [cytosol] + 0.09158 L-Cysteine [cytosol] + 0.026166 DATP [cytosol] + 0.027017 DCTP [cytosol] + 0.027017 DGTP [cytosol] + 0.026166 DTTP [cytosol] + 0.000223 Flavin adenine dinucleotide oxidized [cytosol] + 0.006715 Fe2+ [cytosol] + 0.007808 Iron (Fe3+) [cytosol] + 0.26316 L-Glutamine [cytosol] + 0.26316 L-Glutamate [cytosol] + 0.612638 Glycine [cytosol] + 0.215096 GTP [cytosol] + 48.6015 H2O [cytosol] + 0.094738 L-Histidine [cytosol] + 0.290529 L-Isoleucine [cytosol] + 0.195193 Potassium [cytosol] + 0.019456 KDO(2)-lipid IV(A) [extracellular space] + 0.450531 L-Leucine [cytosol] + 0.343161 L-Lysine [cytosol] + 0.153686 L-Methionine [cytosol] + 0.008675 Magnesium [cytosol] + 0.000223 5,10-Methylenetetrahydrofolate [cytosol] + 0.000691 Manganese [cytosol] + 7e-06 Molybdate [cytosol] + 0.013894 Two disacharide linked murein units, pentapeptide crosslinked tetrapeptide (A2pm->D-ala) (middle of chain) [periplasm] + 0.001831 Nicotinamide adenine dinucleotide [cytosol] + 0.000447 Nicotinamide adenine dinucleotide phosphate [cytosol] + 0.013013 Ammonium [cytosol] + 0.000323 Nickel [cytosol] + 0.017868 Phosphatidylethanolamine (dihexadecanoyl, n-C16:0) [cytosol] + 0.045946 Phosphatidylethanolamine (dihexadecanoyl, n-C16:0) [periplasm] + 0.054154 Phosphatidylethanolamine (dihexadec-9enoyl, n-C16:1) [cytosol] + 0.02106 Phosphatidylethanolamine (dihexadec-9enoyl, n-C16:1) [periplasm] + 0.185265 L-Phenylalanine [cytosol] + 0.000223 Protoheme [cytosol] + 0.221055 L-Proline [cytosol] + 0.000223 Pyridoxal 5'-phosphate [cytosol] + 0.000223 Riboflavin [cytosol] + 0.215792 L-Serine [cytosol] + 0.000223 Siroheme [cytosol] + 0.004338 Sulfate [cytosol] + 0.000223 5,6,7,8-Tetrahydrofolate [cytosol] + 0.000223 Thiamine diphosphate [cytosol] + 0.253687 L-Threonine [cytosol] + 0.056843 L-Tryptophan [cytosol] + 0.137896 L-Tyrosine [cytosol] + 5.5e-05 Undecaprenyl diphosphate [cytosol] + 0.144104 UTP [cytosol] + 0.423162 L-Valine [cytosol] + 0.000341 Zinc [cytosol] -> 53.95 ADP [cytosol] + 53.95 H+ [cytosol] + 53.9457 Phosphate [cytosol] + 0.773903 Diphosphate [cytosol]

3. ATP maintenance requirement (ATPM), EC 3.6.1.5, 3.6.3.34, 3.6.3.20, 3.6.3.53, 3.6.3.8, 3.6.3.32, 3.6.4.12, 3.6.3.48, 3.6.3.40, 3.6.3.9, 3.6.3.23, 3.6.3.22, 3.6.3.54, 3.6.3.1, 3.6.1.8, 3.6.3.29, 3.6.3.17, 3.6.3.50, 3.6.3.39, 3.6.3.19, 3.6.3.4, 3.6.3.35, 3.6.3.16, 3.6.4.4, 3.6.3.37, 3.6.4.8, 3.6.3.31, 3.6.3.6, 3.6.4.5, 3.6.3.52, 3.6.3.2, 3.6.3.14, 3.6.3.51, 3.6.3.25, 3.6.3.38, 3.6.3.33, 3.6.3.43, 3.6.4.10, 3.6.4.13, 3.6.3.3, 3.6.3.10, 3.6.3.24, 3.6.3.44, 3.6.3.15, 3.6.3.5, 3.6.1.3, 3.6.1.15, 3.6.4.2, 3.6.4.3, 3.6.3.42, 3.6.3.11, 3.6.3.28, 3.6.3.30, 3.6.4.1, 3.6.4.11, 3.6.3.47, 3.6.4.6, 3.6.3.36, 3.6.3.21, 3.6.3.12, 3.6.3.18, 3.6.3.26, 3.6.3.27, 3.6.3.7, 3.6.4.9, 3.6.4.7, 3.6.3.46, 3.6.3.41, 3.6.3.49
   ATP + H2O -> ADP + H+ + Phosphate  (cytosol)

4. Nucleoside-triphosphatase (ATP) (NTP1), EC 3.6.1.5, 3.6.3.34, 3.6.3.20, 3.6.3.53, 3.6.3.8, 3.6.3.32, 3.6.4.12, 3.6.3.48, 3.6.3.40, 3.6.3.9, 3.6.3.23, 3.6.3.22, 3.6.3.54, 3.6.3.1, 3.6.1.8, 3.6.3.29, 3.6.3.17, 3.6.3.50, 3.6.3.39, 3.6.3.19, 3.6.3.4, 3.6.3.35, 3.6.3.16, 3.6.4.4, 3.6.3.37, 3.6.4.8, 3.6.3.31, 3.6.3.6, 3.6.4.5, 3.6.3.52, 3.6.3.2, 3.6.3.14, 3.6.3.51, 3.6.3.25, 3.6.3.38, 3.6.3.33, 3.6.3.43, 3.6.4.10, 3.6.4.13, 3.6.3.3, 3.6.3.10, 3.6.3.24, 3.6.3.44, 3.6.3.15, 3.6.3.5, 3.6.1.3, 3.6.1.15, 3.6.4.2, 3.6.4.3, 3.6.3.42, 3.6.3.11, 3.6.3.28, 3.6.3.30, 3.6.4.1, 3.6.4.11, 3.6.3.47, 3.6.4.6, 3.6.3.36, 3.6.3.21, 3.6.3.12, 3.6.3.18, 3.6.3.26, 3.6.3.27, 3.6.3.7, 3.6.4.9, 3.6.4.7, 3.6.3.46, 3.6.3.41, 3.6.3.49
   ATP + H2O -> ADP + H+ + Phosphate  (cytosol)
   Genes: hscC or rsgA

Genes: hscC, rsgA